Relations of Homo sapiens QPRT in HumanCyc, through Pathway Commons
Pathway Commons derived these pairs by rule from the database's reactions. Any PMIDs belong to those reactions, and may not test the pair.

QPRT catalyses a step that follows the step catalysed by PRPS1 [PMID 4328836, 8253776, 9473669, 17868694]; PRPS1L1 [PMID 4328836, 9473669, 17868694]; PRPS2 [PMID 4328836, 8253776, 9473669, 17868694]; UCKL1 [PMID 17868694].